6-deoxyerythronolide B hydroxylase
Rhea reaction RHEA:40299

Enzyme classification: EC 1.14.15.35, 6-deoxyerythronolide B hydroxylase
Equation: 6-deoxyerythronolide B + 2 reduced [2Fe-2S]-[ferredoxin] + O2 + 2 H(+) = erythronolide B + 2 oxidized [2Fe-2S]-[ferredoxin] + H2O
Participants:
- 6-deoxyerythronolide B: CHEBI:16089; formula C21H38O6, charge 0; SMILES CC[C@H]1OC(=O)[C@H](C)[C@@H](O)[C@H](C)[C@@H](O)[C@@H](C)C[C@@H](C)C(=O)[C@H](C)[C@@H](O)[C@H]1C
- O2 [dioxygen]: CHEBI:15379; formula O2, charge 0; SMILES O=O
- 2 x reduced [2Fe-2S]-[ferredoxin]: GENERIC:10001; reactive part [2Fe-2S](1+) (CHEBI:33738)
- 2 x H(+) [hydron]: CHEBI:15378; formula H, charge 1; SMILES [H+]
- erythronolide B: CHEBI:27977; formula C21H38O7, charge 0; SMILES CC[C@H]1OC(=O)[C@H](C)[C@@H](O)[C@H](C)[C@@H](O)[C@](C)(O)C[C@@H](C)C(=O)[C@H](C)[C@@H](O)[C@H]1C
- H2O [water]: CHEBI:15377; formula H2O, charge 0; SMILES O
- 2 x oxidized [2Fe-2S]-[ferredoxin]: GENERIC:10000; reactive part [2Fe-2S](2+) (CHEBI:33737)
Reaction SMILES (left to right): CC[C@H]1OC(=O)[C@H](C)[C@@H](O)[C@H](C)[C@@H](O)[C@@H](C)C[C@@H](C)C(=O)[C@H](C)[C@@H](O)[C@H]1C.S1[Fe]S[Fe+]1.S1[Fe]S[Fe+]1.O=O.[H+].[H+]>>CC[C@H]1OC(=O)[C@H](C)[C@@H](O)[C@H](C)[C@@H](O)[C@](C)(O)C[C@@H](C)C(=O)[C@H](C)[C@@H](O)[C@H]1C.S1[Fe+]S[Fe+]1.S1[Fe+]S[Fe+]1.[H]O[H]
Status: approved, chemically balanced.
Cross-references: MetaCyc RXN-12918; KEGG R05270

Enzymes curated in Swiss-Prot (1 proteins, 1 organisms):
- Saccharopolyspora erythraea (strain ATCC 11635 / DSM 40517 / JCM 4748 / NBRC 13426 / NCIMB 8594 / NRRL 2338): eryF, 6-deoxyerythronolide B hydroxylase (Q00441; experimental; PMID:1732208, PMID:2011746)

Literature: PMID:15824115, PMID:2446657
